Photorespiration in Spinacia oleracea (Spinach)

Class: Photosynthesis

Sub-pathway: glycine from 2-phosphoglycolate
Step 2 of 3: Glycolate oxidase, UniProt P05414, EC 1.1.3.15
  glycolate + O2 => glyoxylate + H2O2 [RHEA:25311] PMID:1324737, PMID:7705356
  a (2S)-2-hydroxycarboxylate + O2 => a 2-oxocarboxylate + H2O2 [RHEA:16789] PMID:7705356
  Cofactors: FMN
  Location: Peroxisome
  Function: Catalyzes the oxidation of glycolate to glyoxylate, with a reduction of O2 to H2O2 (PubMed:1324737, PubMed:7705356). Is a key enzyme in photorespiration in green plants (Probable). To a lesser extent, is also able to use L-lactate and 2-hydroxbyutanoate as substrate in vitro, but shows almost no activity with L-mandelate (PubMed:7705356).
  Evidence for the pathway: curator inference (PMID:2644287)
